A biochemical reaction

## Equation
UDP-glucuronate + N-Acetyl-beta-D-galactosaminyl-(1->4)-beta-D-glucuronosylproteoglycan <=> UDP + beta-D-Glucuronosyl-(1->3)-N-acetyl-beta-D-galactosaminyl-(1->4)-beta-D-glucuronosylproteoglycan

## Compounds
  UDP (C00015, C9H14N2O12P2)
  UDP-glucuronate (C00167, C15H22N2O18P2)
  N-Acetyl-beta-D-galactosaminyl-(1->4)-beta-D-glucuronosylproteoglycan (C15577, C14H22NO12R)
  beta-D-Glucuronosyl-(1->3)-N-acetyl-beta-D-galactosaminyl-(1->4)-beta-D-glucuronosylproteoglycan (C15578)

## Substrate-product pairs
  UDP / UDP-glucuronate (RC00005)
  N-Acetyl-beta-D-galactosaminyl-(1->4)-beta-D-glucuronosylproteoglycan / beta-D-Glucuronosyl-(1->3)-N-acetyl-beta-D-galactosaminyl-(1->4)-beta-D-glucuronosylproteoglycan (RC00049)

The reaction described above: alpha-D-glucuronate:N-acetyl-beta-D-galactosaminyl-(1->4)-beta-D-glucuronosyl-proteoglycan 3-beta-glucuronosyltransferase
KEGG reaction R07336

## Enzymes
  N-acetylgalactosaminyl-proteoglycan 3-beta-glucuronosyltransferase (EC 2.4.1.226)

## Orthologs
  chondroitin polymerizing factor (CHPF, K00747): human CHPF
  chondroitin polymerizing factor 2 (CHPF2, K03419): human CHPF2
  chondroitin sulfate synthase (CHSY, K13499): human CHSY1, CHSY3
  chondroitin synthase (fcbD, K13500)
